MNXR116644: RXN-11007.c

Reaction: succinyl-CoA + N-hydroxyputrescine = CoA + N-(3-carboxypropanoyl)-N-hydroxyputrescine
Mass and charge balanced.
EC numbers: 2.3.1

The same reaction in each source database:
- MetaCyc RXN-11007: N-hydroxyputrescine + succinyl-CoA => N-hydroxy-N-succinyl-putrescine + coenzyme A
- ModelSEED rxn21307 (RXN-11007.c): Succinyl-CoA + N-hydroxyputrescine = CoA + N-hydroxy-N-succinyl-putrescine
